Reaction: alpha-L-fucose + an alcohol = an alpha-L-fucoside + H2O
Not balanced or not checked.

The same reaction in each source database:
- MetaCyc: an alpha-L-fucoside + H2O => an alcohol + L-fucopyranose

Names: alpha-L-fucosidase
EC numbers: 3.2.1.51 (alpha-L-fucosidase)
Source identifiers: MetaCyc ALPHA-L-FUCOSIDASE-RXN
MetaNetX MNXR148049
